A KEGG ortholog group

Reactions catalysed:
* N5-Citryl-D-ornithine + Citrate + ATP <=> Staphyloferrin A + AMP + Diphosphate (R12354)

Pathways:
* Biosynthesis of various siderophores (map00975)
* Metabolic pathways (map01100)
* Biosynthesis of secondary metabolites (map01110)

Modules:
* Staphyloferrin A biosynthesis, L-ornithine => staphyloferrin A (M00876)

Functional classification:
* Enzymes > 6. Ligases > 6.3  Forming carbon-nitrogen bonds > 6.3.2  Acid-D-amino-acid ligases (peptide synthases) > 6.3.2.57  this ortholog

The ortholog described above: staphyloferrin A synthase
KEGG ortholog K23447
Symbol: sfnaB
EC: 6.3.2.57

Cross-references:
* COG: COG4264

References:
* Cotton JL et al. Identification and characterization of the Staphylococcus aureus gene cluster coding for staphyloferrin A. Biochemistry 48:1025-35 (2009) doi:10.1021/bi801844c
